Drug: Verapamil (USAN/INN)
KEGG drug D02356

## Properties
Formula: C27H38N2O4
Exact mass: 454.2832
Mol weight: 454.60

## Efficacy
Antiarrhythmic, Vasodilator, Calcium channel blocker

## Targets
CACNA1-L

## Pathways of the targets
MAPK signaling pathway (hsa04010)
Calcium signaling pathway (hsa04020)
Cardiac muscle contraction (hsa04260)
Vascular smooth muscle contraction (hsa04270)

## Metabolism
Enzyme: CYP3A4
Transporter: ABCB1

## Interactions
CYP inhibition: CYP3A4
Transporter inhibition: ABCB1

## Class
Cardiovascular agent
DG01575  Calcium channel blocker
DG01496  Calcium channel L type blocker
DG01653  Antiarrhythmics
DG01807  Phenylalkylamine derivative
Metabolizing enzyme substrate
DG01633  CYP3A/CYP3A4 substrate
DG02913  CYP3A4 substrate
Metabolizing enzyme inhibitor
DG02852  CYP3A/CYP3A4 inhibitor
DG01522  CYP3A4 inhibitor
Transporter substrate
DG01665  ABCB1 substrate
Transporter inhibitor
DG01622  ABCB1 inhibitor

## Classification
Anatomical Therapeutic Chemical (ATC) classification > C CARDIOVASCULAR SYSTEM > C08 CALCIUM CHANNEL BLOCKERS > C08D SELECTIVE CALCIUM CHANNEL BLOCKERS WITH DIRECT CARDIAC EFFECTS > C08DA Phenylalkylamine derivatives > C08DA01 Verapamil
Drug groups > Cardiovascular agent > DG01575  Calcium channel blocker > DG01496  Calcium channel L type blocker > DG00329  Verapamil
Drug groups > Cardiovascular agent > DG01653  Antiarrhythmics > DG01807  Phenylalkylamine derivative > DG00329  Verapamil
Drug groups > Metabolizing enzyme substrate > DG01633  CYP3A/CYP3A4 substrate > DG02913  CYP3A4 substrate > DG00329  Verapamil
Drug groups > Metabolizing enzyme inhibitor > DG02852  CYP3A/CYP3A4 inhibitor > DG01522  CYP3A4 inhibitor > DG00329  Verapamil
Drug groups > Transporter substrate > DG01665  ABCB1 substrate > DG00329  Verapamil
Drug groups > Transporter inhibitor > DG01622  ABCB1 inhibitor > DG00329  Verapamil
Target-based classification of drugs > Ion channels > Voltage-gated ion channels > Calcium channels > CACNA1-L
Drug metabolizing enzymes and transporters [br08309.html] > Drug metabolizing enzymes
Drug metabolizing enzymes and transporters [br08309.html] > Drug transporters

## Comment
Phenylalkylamine derivative
Same as: C07188
ATC code: C08DA01
Chemical structure group: DG00329
Product (DG00329): D00619<JP/US>

## Cross-references
CAS: 52-53-9
PubChem: 7849415
LigandBox: D02356
NIKKAJI: J4.132G
